danhong
Rattus norvegicus, Comparative Toxicogenomics Database, MeSH C540581

Danhong results in increased expression of mRNA:
- Akt1, Mtor, Nos3, Pik3r1 (PMID 38163560)

Danhong results in increased phosphorylation of protein:
- Akt1, Pik3r1 (PMID 38163560)

Danhong results in decreased expression of protein:
- Agt (PMID 38163560)

Danhong results in decreased expression of:
- Mir24-1 (PMID 38163560)

Interactions in context:
- danhong results in increased expression of and results in increased phosphorylation of MTOR protein (PMID 38163560)
- danhong results in increased expression of and results in increased phosphorylation of NOS3 protein (PMID 38163560)

Effects on cell and tissue processes:
- danhong results in increased negative regulation of blood pressure, in Blood Vessels (PMID 38163560)
- danhong results in increased positive regulation of nitric oxide biosynthetic process, in Heart, Aorta (PMID 38163560)
- danhong results in increased positive regulation of prostaglandin secretion, in Heart, Aorta (PMID 38163560)
